MNXR108964: (5Z)-(15S)-11alpha-hydroxy-9,15-dioxoprostanoate:NAD+ delta13-oxidoreductase

Reaction: NADH + 15-oxoprostaglandin E2 + H(+) = 13,14-dihydro-15-oxo-prostaglandin E2 + NAD(+)
Mass and charge balanced.
EC numbers: 1.3.1.48 (15-oxoprostaglandin 13-reductase)

The same reaction in each source database:
- KEGG R04556 ((5Z)-(15S)-11alpha-hydroxy-9,15-dioxoprostanoate:NAD+ delta13-oxidoreductase): (5Z)-11alpha-Hydroxy-9,15-dioxoprostanoate + NAD+ <=> (5Z,13E)-11alpha-Hydroxy-9,15-dioxoprost-5,13-dienoate + NADH + H+
- Rhea 11916: 13,14-dihydro-15-oxo-prostaglandin E2 + NAD(+) = 15-oxoprostaglandin E2 + NADH + H(+)
- ModelSEED rxn03133 ((5Z)-(15S)-11alpha-hydroxy-9,15-dioxoprostanoate:NAD+ delta13-oxidoreductase; (5Z)-(15S)-11alpha-hydroxy-9,15-dioxoprostanoate:NAD(P)+ delta13-oxidoreductase; (5Z)-(15S)-11alpha-hydroxy-9,15-dioxoprostanoate:NAD+; (5Z)-11alpha-hydroxy-9,15-dioxoprost-5-enoate:NAD(P)+ delta13-oxidoreductase; 11alpha-hydroxy-9,15-dioxoprostanoate:NAD(P)+ delta13-oxidoreductase; 15-ketoprostaglandin delta13-reductase; 15-oxo-delta13-prostaglandin reductase; 15-oxoprostaglandin 13-oxidase; R04556; delta13-15-ketoprostaglandin reductase; delta13-oxidoreductase; prostaglandin 13-reductase; prostaglandin delta13-reductase): NAD + (5Z)-(15S)-11alpha-Hydroxy-9,15-dioxoprostanoate = NADH + H+ + (5Z,13E)-11alpha-Hydroxy-9,15-dioxoprost-13-enoate
